Curated chemical-gene interactions, Comparative Toxicogenomics Database
Organism: Mus musculus

Interactions in context:
- [Caffeine co-treated with coclaurine co-treated with the compound co-treated with higenamine co-treated with Yohimbine co-treated with Hydrolyzable Tannins] results in increased expression of ABCB4 mRNA (PMID 28843594)
- [Caffeine co-treated with coclaurine co-treated with the compound co-treated with higenamine co-treated with Yohimbine co-treated with Hydrolyzable Tannins] results in increased expression of ABCC2 mRNA (PMID 28843594)
- [Caffeine co-treated with coclaurine co-treated with the compound co-treated with higenamine co-treated with Yohimbine co-treated with Hydrolyzable Tannins] results in increased expression of ABCC3 mRNA (PMID 28843594)
- [Caffeine co-treated with coclaurine co-treated with the compound co-treated with higenamine co-treated with Yohimbine co-treated with Hydrolyzable Tannins] results in increased expression of ALDOA mRNA (PMID 28843594)
- [Caffeine co-treated with coclaurine co-treated with the compound co-treated with higenamine co-treated with Yohimbine co-treated with Hydrolyzable Tannins] results in increased expression of AVPR1A mRNA (PMID 28843594)
- [Caffeine co-treated with coclaurine co-treated with the compound co-treated with higenamine co-treated with Yohimbine co-treated with Hydrolyzable Tannins] results in decreased expression of BHMT mRNA (PMID 28843594)
- [Caffeine co-treated with coclaurine co-treated with the compound co-treated with higenamine co-treated with Yohimbine co-treated with Hydrolyzable Tannins] results in increased expression of CCNG1 mRNA (PMID 28843594)
- [Caffeine co-treated with coclaurine co-treated with the compound co-treated with higenamine co-treated with Yohimbine co-treated with Hydrolyzable Tannins] results in increased expression of CD36 mRNA (PMID 28843594)
- [Caffeine co-treated with coclaurine co-treated with the compound co-treated with higenamine co-treated with Yohimbine co-treated with Hydrolyzable Tannins] results in increased expression of CDC14B mRNA (PMID 28843594)
- [Caffeine co-treated with coclaurine co-treated with the compound co-treated with higenamine co-treated with Yohimbine co-treated with Hydrolyzable Tannins] results in increased expression of CEMIP2 mRNA (PMID 28843594)
- [Caffeine co-treated with coclaurine co-treated with the compound co-treated with higenamine co-treated with Yohimbine co-treated with Hydrolyzable Tannins] results in decreased expression of CXCL12 mRNA (PMID 28843594)
- [Caffeine co-treated with coclaurine co-treated with the compound co-treated with higenamine co-treated with Yohimbine co-treated with Hydrolyzable Tannins] results in increased expression of CYP1A2 mRNA (PMID 28843594)
- [Caffeine co-treated with coclaurine co-treated with the compound co-treated with higenamine co-treated with Yohimbine co-treated with Hydrolyzable Tannins] results in decreased expression of FASN mRNA (PMID 28843594)
- [Caffeine co-treated with coclaurine co-treated with the compound co-treated with higenamine co-treated with Yohimbine co-treated with Hydrolyzable Tannins] results in increased expression of GCLC mRNA (PMID 28843594)
- [Caffeine co-treated with coclaurine co-treated with the compound co-treated with higenamine co-treated with Yohimbine co-treated with Hydrolyzable Tannins] results in increased expression of GSR mRNA (PMID 28843594)
- [Caffeine co-treated with coclaurine co-treated with the compound co-treated with higenamine co-treated with Yohimbine co-treated with Hydrolyzable Tannins] results in increased expression of LPL mRNA (PMID 28843594)
- [Caffeine co-treated with coclaurine co-treated with the compound co-treated with higenamine co-treated with Yohimbine co-treated with Hydrolyzable Tannins] affects the expression of LSS mRNA (PMID 28843594)
- [Caffeine co-treated with coclaurine co-treated with the compound co-treated with higenamine co-treated with Yohimbine co-treated with Hydrolyzable Tannins] results in decreased expression of MIR101A mRNA (PMID 28843594)
- [Caffeine co-treated with coclaurine co-treated with the compound co-treated with higenamine co-treated with Yohimbine co-treated with Hydrolyzable Tannins] affects the expression of MIR122 mRNA (PMID 28843594)
- [Caffeine co-treated with coclaurine co-treated with the compound co-treated with higenamine co-treated with Yohimbine co-treated with Hydrolyzable Tannins] results in decreased expression of MIR192 mRNA (PMID 28843594)
- [Caffeine co-treated with coclaurine co-treated with the compound co-treated with higenamine co-treated with Yohimbine co-treated with Hydrolyzable Tannins] results in increased expression of MLXIPL mRNA (PMID 28843594)
- [Caffeine co-treated with coclaurine co-treated with the compound co-treated with higenamine co-treated with Yohimbine co-treated with Hydrolyzable Tannins] results in increased expression of NQO1 mRNA (PMID 28843594)
- [Caffeine co-treated with coclaurine co-treated with the compound co-treated with higenamine co-treated with Yohimbine co-treated with Hydrolyzable Tannins] results in increased expression of PLA2G12A mRNA (PMID 28843594)
- [Caffeine co-treated with coclaurine co-treated with the compound co-treated with higenamine co-treated with Yohimbine co-treated with Hydrolyzable Tannins] results in decreased expression of SCD1 mRNA (PMID 28843594)
- [Caffeine co-treated with coclaurine co-treated with the compound co-treated with higenamine co-treated with Yohimbine co-treated with Hydrolyzable Tannins] results in decreased expression of THRSP mRNA (PMID 28843594)
- [Caffeine co-treated with coclaurine co-treated with the compound co-treated with higenamine co-treated with Yohimbine co-treated with Hydrolyzable Tannins] results in increased expression of TXNRD1 mRNA (PMID 28843594)

Effects on cell and tissue processes:
- [Caffeine co-treated with coclaurine co-treated with the compound co-treated with higenamine co-treated with Yohimbine co-treated with Hydrolyzable Tannins] results in decreased positive regulation of multicellular organism growth (PMID 28843594)
- [Caffeine co-treated with coclaurine co-treated with the compound co-treated with higenamine co-treated with Yohimbine co-treated with Hydrolyzable Tannins] affects regulation of organ growth, in Liver (PMID 28843594)
- [Caffeine co-treated with coclaurine co-treated with the compound co-treated with higenamine co-treated with Yohimbine co-treated with Hydrolyzable Tannins] affects regulation of organ growth, in Kidney (PMID 28843594)

Compound: aegeline (MeSH C560978)
